Compound: 1-O-Hexadecyl-sn-glycerol
KEGG compound C13859
Also called: 1-O-Hexadecylglycerol; Chimyl alcohol; Glycerol hexadecyl ether

Properties:
Formula: C19H40O3
Exact mass: 316.2977
Mol weight: 316.5191

Classification:
Lipids > GL  Glycerolipids > GL01 Monoradylglycerols > GL0102 Monoalkylglycerols

Cross-references:
PubChem: 854104
ChEBI: 34115 76061
LIPIDMAPS: LMGL01020032
3DMET: B05655
NIKKAJI: J6.228F
